Organism: Saccharomyces cerevisiae S288C
Source: YHTP2008, clusters from affinity purification and mass spectrometry

Subunits:
1. CCL1
2. KIN28
3. TFB3

Related known complex: TFIIH complex; NEF3 complex; Kin28p complex

Complex: High-throughput cluster 147